L-methionine salvage cycle II (plants)

10 reactions in ModelSEED biochemistry, ordered through shared intermediates.

1. S-adenosyl-L-methionine methylthioadenosine-lyase (1-aminocyclopropane-1-carboxylate-forming) (rxn00128): S-Adenosyl-L-methionine <=> H+ + 5-Methylthioadenosine + 1-Aminocyclopropane-1-carboxylate. EC 4.4.1.14
2. Methylthioadenosine methylthioribohydrolase (rxn01021): H2O + 5-Methylthioadenosine <=> Adenine + 5-Methylthio-D-ribose. EC 3.2.2.16, 3.2.2.9; dG'0 -0.5 +/- 0.6 kcal/mol (eQuilibrator)
3. ATP:S5-methyl-5-thio-D-ribose 1-phosphotransferase (rxn02894): ATP + 5-Methylthio-D-ribose <=> ADP + H+ + methylthioribose-1-phosphate. EC 2.7.1.100; dG'0 -1.9 +/- 0.6 kcal/mol (eQuilibrator)
4. 5-Methylthio-5-deoxy-D-ribose-1-phosphate ketol-isomerase (rxn03057): methylthioribose-1-phosphate <=> methylthioribulose-1-phosphate. EC 5.3.1.23; dG'0 -0.8 +/- 0.6 kcal/mol (eQuilibrator)
5. S-methyl-5-thio-D-ribulose-1-phosphate hydro-lyase (rxn05104): methylthioribulose-1-phosphate => H2O + 2,3-diketo5-methylthio-1-phosphopentane. EC 4.2.1.109; dG'0 -8.6 +/- 0.3 kcal/mol (eQuilibrator)
6. 2,3-diketo-5-methylthiopentyl-1-phosphate keto---enol-isomerase (rxn05105): 2,3-diketo5-methylthio-1-phosphopentane <=> 2-Hydroxy-3-keto-5-methylthiopentenyl-1-phosphate. EC 3.1.3.77, 5.3.2.5; dG'0 3.6 +/- 0.2 kcal/mol (eQuilibrator)
7. 2-hydroxy-5-(methylthio)-3-oxopent-1-enyl phosphate phosphohydrolase (rxn05106): H2O + 2-Hydroxy-3-keto-5-methylthiopentenyl-1-phosphate => Phosphate + 1,2-dihydroxy-3-keto-5-methylthiopentene. EC 3.1.3.77, 3.1.3.87; dG'0 -8.0 +/- 0.5 kcal/mol (eQuilibrator)
8. 1,2-dihydroxy-5-(methylthio)pent-1-en-3-one:oxygen oxidoreductase (formate-forming) (rxn05092): O2 + 1,2-dihydroxy-3-keto-5-methylthiopentene => Formate + 2 H+ + 4-methylthio 2-oxobutyrate. EC 1.13.11.54
9. unnamed reaction (rxn41389): L-Glutamine + 4-methylthio 2-oxobutyrate <=> L-Methionine + 2-Oxoglutaramate. EC 2.6.1.ag; dG'0 -0.7 +/- 0.8 kcal/mol (eQuilibrator)
10. ATP:L-methionine S-adenosyltransferase (rxn00126): H2O + ATP + L-Methionine => Phosphate + PPi + S-Adenosyl-L-methionine. EC 2.5.1.6

Classes: L-methionine Salvage; L-methionine Biosynthesis; Proteinogenic Amino Acid Biosynthesis; Amino Acid Biosynthesis

Contains: S-adenosyl-L-methionine biosynthesis; S-methyl-5'-thioadenosine degradation I; S-methyl-5'-thioadenosine degradation IV; S-methyl-5-thio-α-D-ribose 1-phosphate degradation I